Data on one enzyme class from the literature (BRENDA) (part 25 of 26)
Reaction: an acylcholine + H2O = choline + a carboxylate

Enzyme: EC 3.1.1.8: cholinesterase.
Names used:
- BChE; further papers [Korabecny 2010, Chen 2011, Yang 2010, Moralev 2010, Kovarik 2010, Wong 2010, Valbonesi 2011, Xue 2011, Dingova 2014, Perez 2013, Nachon 2013, Yoon 2013, Trovaslet 2013, Stojan 2013, Correa-Basurto 2014, Wamser 2013, Vinsova 2014, Torres 2012, Saxena 2018, Bhakta 2016, Ali 2018, Alkanaimsh 2019, Pope 2015, Fogle 2016, Sultana 2017]
- BChE; further papers [Liu 2017, Nakayama 2017, Corbin 2018, Rodriguez-Fuentes 2016, Dafferner 2017, Kim 2018, Yang 2017, Begum 2018, Altaf 2018, Albendin 2017, Macdonald 2017, Lockridge 2018, Lee 2018, Ferre 2018, Terali 2018, Rozengart 2017, Zorbaz 2018, Kosak 2018, Xiao 2017, Ali 2017, Elsebai 2018, Petrov 2018]
- BoBChE; Bos taurus [Dafferner 2017]
- BTCh; Dugesia japonica [Hagstrom 2017]
- BTChI-ChE; Diopatra neapolitana [Mennillo 2017]
- BtChoEase; Homo sapiens [Prody 1987]
- BuChE; Homo sapiens, Equus caballus, Rattus norvegicus, Mus musculus, Oreochromis niloticus, Chironomus riparius [Brown 1981, Ralston 1983, Darvesh 2006, Schallreuter 2007, Walsh 2007, Piazzi 2007, Bajgar 2007, Ko 2007, Kamal 2007, Pan 2008, Masson 2008, Jun 2008, Anglister 2008, Rizzo 2009, Stojanov 2009, Ahmed 2008, Darvesh 2008, Carolan 2008, Tasker 2008, Gholivand 2008, Hofmann 2009, Suganthy 2010, Umar 2010, Takahashi 2010, Huang 2010]
- BuChE; further papers [Wolkmer 2010, Fernandez-Gomez 2010, Perez 2013, Masson 2012, Larik 2018]
- butyrocholinesterase; Homo sapiens [Giacobini 2003]
- butyryl-ChE; Equus caballus [Moralev 2010]
- butyrylChE; Equus caballus [Basova 2010]
- butyrylcholine-hydrolyzing enzyme; Pseudomonas aeruginosa [Nagasawa 1976]
- butyrylcholinesterase; Homo sapiens, Equus caballus, Sus scrofa, Gallus gallus, Platyrrhini, Rattus norvegicus, Berryteuthis magister, Pseudopleuronectes yokohamae, Mus musculus, Parophrys vetulus, Pleuronichthys verticalis, Oreochromis niloticus, Anguilla anguilla, Chironomus riparius, Oryza sativa, Gambusia yucatana, Bos taurus, Todarodes pacificus, Canis lupus familiaris [Reiner 1995, Lee 1973, Prody 1987, Masson 1988, Chemnitius 1992, Mutero 1992, Treskatis 1992, Primo-Parmo 1997, Bhanumathy 1998, Darvesh 2006, Ngamelue 2007, Walsh 2007, Masson 2007, Montenegro 2008, Piazzi 2007, Boopathy 2007, Bajgar 2007, Chiou 2007, Rozengart 2007, Jung 2007, Groner 2007, Kamal 2007, Zdrazilova 2006, Chiou 2008, Bosak 2008]
- butyrylcholinesterase; further papers [Yuecel 2008, Grigoryan 2008a, Bromberg 2008, Decker 2008, Pan 2008, Sperling 2008, Masson 2008, Calic 2008, Geyer 2008, Jun 2008, Li 2008, Gao 2008, Anglister 2008, Grigoryan 2008b, Stojanov 2009, Loizzo 2008, Rodriguez-Fuentes 2008, Liang 2009, Ahmad 2008, Ahmed 2008, Al-Aboudi 2008, Darvesh 2008, Rivera-Becerril 2008, Carolan 2008, Podoly 2008]
- butyrylcholinesterase; further papers [Tasker 2008, Mikami 2008, Saxena 2008, Kolarich 2008, Orhan 2008a, Gholivand 2008, Orhan 2008b, Orhan 2008c, Debord 2009, Jung 2009, Jung 2010, Musilek 2010, Dillon 2010, Hofmann 2009, Katalinic 2010, Menichini 2009, Orhan 2009, Suganthy 2010, Elsinghorst 2009, Shenouda 2009, Umar 2010, Nachon 2011, Takahashi 2010, Schulze 2010, Yu 2010]

References:
[Reiner 1995] Reiner, E.; Simeon-Rudolf, V.; Skrinjaric-Spoljar, M. Catalytic properties and distribution profiles of paraoxonase and cholinesterase phenotypes in human sera (1995), Toxicol. Lett., 82/83, 447-452.
[Lee 1973] Lee, J.C.; Harpst, J.A. Physical properties and subunit structure of butyrylcholinesterase from horse serum (1973), Biochemistry, 12, 1622-1630.
[Nagasawa 1976] Nagasawa, T.; Sugisaki, H.; Tani, Y.; Ogata, K. Purification and characterization of butyrylcholine-hydrolyzing enzyme from Pseudomonas polycolor (1976), Biochim. Biophys. Acta, 429, 817-827.
[Brown 1981] Brown, S.S.; Kalow, W.; Pilz, W.; Whittaker, M.; Woronick, C.L. The plasma cholinesterase: a new perspective (1981), Adv. Clin. Chem., 22, 1-123.
[Ralston 1983] Ralston, J.S.; Main, A.R.; Kilpatrick, B.F.; Chasson, A.L. Use of procainamide gels in the purification of human and horse serum cholinesterases (1983), Biochem. J., 211, 243-250.
[Prody 1987] Prody, C.A.; Zevin-Sonkin, D.; Gnatt, A.; Goldberg, O.; Soreq, H. Isolation and characterization of full-length cDNA clones coding for cholinesterase from fetal human tissues (1987), Proc. Natl. Acad. Sci. USA, 84, 3555-3559.
[Masson 1988] Masson, P.; Laurentie, M. Stability of butyrylcholinesterase: thermal inactivation in water and deuterium oxide (1988), Biochim. Biophys. Acta, 957, 111-121.
[Chemnitius 1992] Chemnitius, J.M.; Chemnitius, G.C.; Haselmeyer, K.H.; Kreuzer, H.; Zech, R. Cholinesterases of heart muscle (1992), Biochem. Pharmacol., 43, 823-829.
[Mutero 1992] Mutero, A.; Pralavorio, M.; Simeon, V.; Fournier, D. Catalytic properties of cholinesterase: importance of tyrosine 109 in Drosophila protein (1992), NeuroReport, 3, 39-42.
[Treskatis 1992] Treskatis, S.; Ebert, C.; Layer, P.G. Butyrylcholinesterase from chicken brain is smaller than that from serum: its purification, glycosylation, and membrane association (1992), J. Neurochem., 58, 2236-2247.
[Primo-Parmo 1997] Primo-Parmo, S.L.; Lightstone, H.; La Du, B.N. Characterization of an unstable variant (BChE115D) of human butyrylcholinesterase (1997), Pharmacogenetics, 7, 27-34.
[Bhanumathy 1998] Bhanumathy, C.D.; Rao, R.V.; Balasubramanian, A.S. Serum butyrylcholinesterase of non-human primate shows amine sensitive aryl acyl amidase and metallopeptidase activities and characteristics similar to those of the human serum enzyme (1998), Indian J. Biochem. Biophys., 35, 148-156.
[Giacobini 2003] Giacobini, E. Cholinesterases: New roles in brain function and in Alzheimer's disease (2003), Neurochem. Res., 28, 515-522.
[Darvesh 2006] Darvesh, S.; McDonald, R.S.; Darvesh, K.V.; Mataija, D.; Mothana, S.; Cook, H.; Carneiro, K.M.; Richard, N.; Walsh, R.; Martin, E. On the active site for hydrolysis of aryl amides and choline esters by human cholinesterases (2006), Bioorg. Med. Chem., 14, 4586-4599.
[Ngamelue 2007] Ngamelue, M.N.; Homma, K.; Lockridge, O.; Asojo, O.A. Crystallization and X-ray structure of full-length recombinant human butyrylcholinesterase (2007), Acta Crystallogr. Sect. F, 63, 723-727.
[Schallreuter 2007] Schallreuter, K.U.; Gibbons, N.C.; Elwary, S.M.; Parkin, S.M.; Wood, J.M. Calcium-activated butyrylcholinesterase in human skin protects acetylcholinesterase against suicide inhibition by neurotoxic organophosphates (2007), Biochem. Biophys. Res. Commun., 355, 1069-1074.
[Walsh 2007] Walsh, R.; Martin, E.; Darvesh, S. A versatile equation to describe reversible enzyme inhibition and activation kinetics: modeling beta-galactosidase and butyrylcholinesterase (2007), Biochim. Biophys. Acta, 1770, 733-746.
[Masson 2007] Masson, P.; Froment, M.; Gillon, E.; Nachon, F.; Darvesh, S.; Schopfer, L.M. Kinetic analysis of butyrylcholinesterase-catalyzed hydrolysis of acetanilides (2007), Biochim. Biophys. Acta, 1774, 1139-1147.
[Montenegro 2008] Montenegro, M.F.; Moral-Naranjo, M.T.; de la Cadena, M.P.; Campoy, F.J.; Munoz-Delgado, E.; Vidal, C.J. Human butyrylcholinesterase components differ in aryl acylamidase activity (2008), Biol. Chem., 389, 425-432.
[Piazzi 2007] Piazzi, L.; Belluti, F.; Bisi, A.; Gobbi, S.; Rizzo, S.; Bartolini, M.; Andrisano, V.; Recanatini, M.; Rampa, A. Cholinesterase inhibitors: SAR and enzyme inhibitory activity of 3-[omega-(benzylmethylamino)alkoxy]xanthen-9-ones (2007), Bioorg. Med. Chem., 15, 575-585.
[Boopathy 2007] Boopathy, R.; Rajesh, R.V.; Darvesh, S.; Layer, P.G. Human serum cholinesterase from liver pathological samples exhibit highly elevated aryl acylamidase activity (2007), Clin. Chim. Acta, 380, 151-156.
[Bajgar 2007] Bajgar, J.; Bartosova, L.; Kuca, K.; Jun, D.; Fusek, J. Changes of cholinesterase activities in the rat blood and brain after sarin intoxication pretreated with butyrylcholinesterase (2007), Drug Chem. Toxicol., 30, 351-359.
[Chiou 2007] Chiou, S.Y.; Wu, Y.G.; Lin, Y.F.; Lin, L.Y.; Lin, G. Substrate activation of butyrylcholinesterase and substrate inhibition of acetylcholinesterase by 3,3-dimethylbutyl-N-n-butylcarbamate and 2-trimethylsilyl-ethyl-N-n-butylcarbamate (2007), J. Biochem. Mol. Toxicol., 21, 24-31.
[Rozengart 2007] Rozengart, E.V.; Basova, N.E.; Suvorov, A.A. How thionphosphonates inhibit activity of different cholinesterases (2007), J. Evol. Biochem. Physiol., 43, 164-173.
[Ko 2007] Ko, S.O.; Kim, T.H.; Lee, H.K.; Lee, J.C.; Cho, E.S. Temporospatial localization of acetylcholinesterase activity in the dental epithelium during mouse tooth development (2007), Life Sci., 81, 1235-1240.
[Jung 2007] Jung, J.H.; Addison, R.F.; Shim, W.J. Characterization of cholinesterases in marbled sole, Limanda yokohamae, and their inhibition in vitro by the fungicide iprobenfos (2007), Mar. Environ. Res., 63, 471-478.
[Groner 2007] Groner, E.; Ashani, Y.; Schorer-Apelbaum, D.; Sterling, J.; Herzig, Y.; Weinstock, M. The kinetics of inhibition of human acetylcholinesterase and butyrylcholinesterase by two series of novel carbamates (2007), Mol. Pharmacol., 71, 1610-1617.
[Kamal 2007] Kamal, M.A.; Klein, P.; Luo, W.; Li, Y.; Holloway, H.W.; Tweedie, D.; Greig, N.H. Kinetics of human serum butyrylcholinesterase inhibition by a novel experimental alzheimer therapeutic, dihydrobenzodioxepine cymserine (2007), Neurochem. Res., 33, 745-753.
[Zdrazilova 2006] Zdrazilova, P.; Stepankova, S.; Komersova, A.; Vranova, M.; Komers, K.; Cegan, A. Kinetics of 13 new cholinesterase inhibitors (2006), Z. Naturforsch. C, 61, 611-617.
[Chiou 2008] Chiou, S.Y.; Wu, Y.G.; Lin, G. Activation mechanisms of butyrylcholinesterase by 2,4,6-trinitrotoluene, 3,3-dimethylbutyl-N-n-butylcarbamate, and 2-trimethylsilyl-ethyl-N-n-butylcarbamate (2008), Appl. Biochem. Biotechnol., 150, 337-344.
[Bosak 2008] Bosak, A.; Gazic, I.; Vinkovic, V.; Kovarik, Z. Amino acid residues involved in stereoselective inhibition of cholinesterases with bambuterol (2008), Arch. Biochem. Biophys., 471, 72-76.
[Yuecel 2008] Yuecel, Y.Y.; Tacal, O.; Ozer, I. Comparative effects of cationic triarylmethane, phenoxazine and phenothiazine dyes on horse serum butyrylcholinesterase (2008), Arch. Biochem. Biophys., 478, 201-205.
[Grigoryan 2008a] Grigoryan, H.; Halebyan, G.; Lefebvre, B.; Brasme, B.; Masson, P. Mechanism of hydrolysis of dicholine esters with long polymethylene chain by human butyrylcholinesterase (2008), Biochim. Biophys. Acta, 1784, 1818-1824.
[Bromberg 2008] Bromberg, A.; Marx, S.; Frishman, G. Kinetic study of the thermal inactivation of cholinesterase enzymes immobilized in solid matrices (2008), Biochim. Biophys. Acta, 1784, 961-966.
[Decker 2008] Decker, M.; Kraus, B.; Heilmann, J. Design, synthesis and pharmacological evaluation of hybrid molecules out of quinazolinimines and lipoic acid lead to highly potent and selective butyrylcholinesterase inhibitors with antioxidant properties (2008), Bioorg. Med. Chem., 16, 4252-4261.
[Pan 2008] Pan, L.; Tan, J.H.; Hou, J.Q.; Huang, S.L.; Gu, L.Q.; Huang, Z.S. Design, synthesis and evaluation of isaindigotone derivatives as acetylcholinesterase and butyrylcholinesterase inhibitors (2008), Bioorg. Med. Chem. Lett., 18, 3790-3793.
[Sperling 2008] Sperling, L.E.; Steinert, G.; Boutter, J.; Landgraf, D.; Hescheler, J.; Pollet, D.; Layer, P.G. Characterisation of cholinesterase expression during murine embryonic stem cell differentiation (2008), Chem. Biol. Interact., 175, 156-160.
[Masson 2008] Masson, P.; Nachon, F.; Broomfield, C.A.; Lenz, D.E.; Verdier, L.; Schopfer, L.M.; Lockridge, O. A collaborative endeavor to design cholinesterase-based catalytic scavengers against toxic organophosphorus esters (2008), Chem. Biol. Interact., 175, 273-280.
[Calic 2008] Calic, M.; Bosak, A.; Kuca, K.; Kovarik, Z. Interactions of butane, but-2-ene or xylene-like linked bispyridinium para-aldoximes with native and tabun-inhibited human cholinesterases (2008), Chem. Biol. Interact., 175, 305-308.
[Geyer 2008] Geyer, B.C.; Woods, R.R.; Mor, T.S. Increased organophosphate scavenging in a butyrylcholinesterase mutant (2008), Chem. Biol. Interact., 175, 376-379.
[Jun 2008] Jun, D.; Musilova, L.; Kuca, K.; Kassa, J.; Bajgar, J. Potency of several oximes to reactivate human acetylcholinesterase and butyrylcholinesterase inhibited by paraoxon in vitro (2008), Chem. Biol. Interact., 175, 421-424.
[Li 2008] Li, H.; Tong, L.; Schopfer, L.M.; Masson, P.; Lockridge, O. Fast affinity purification coupled with mass spectrometry for identifying organophosphate labeled plasma butyrylcholinesterase (2008), Chem. Biol. Interact., 175, 68-72.
[Gao 2008] Gao, Y.; LaFleur, D.; Shah, R.; Zhao, Q.; Singh, M.; Brimijoin, S. An albumin-butyrylcholinesterase for cocaine toxicity and addiction: catalytic and pharmacokinetic properties (2008), Chem. Biol. Interact., 175, 83-87.
[Anglister 2008] Anglister, L.; Etlin, A.; Finkel, E.; Durrant, A.R.; Lev-Tov, A. Cholinesterases in development and disease (2008), Chem. Biol. Interact., 175, 92-100.
[Grigoryan 2008b] Grigoryan, H.A.; Hambardzumyan, A.A.; Mkrtchyan, M.V.; Topuzyan, V.O.; Halebyan, G.P.; Asatryan, R.S. alpha,beta -Dehydrophenylalanine choline esters, a new class of reversible inhibitors of human acetylcholinesterase and butyrylcholinesterase (2008), Chem. -Biol. Interact., 171, 108-116.
[Rizzo 2009] Rizzo, S.; Cavalli, A.; Ceccarini, L.; Bartolini, M.; Belluti, F.; Bisi, A.; Andrisano, V.; Recanatini, M.; Rampa, A. Structure-activity relationships and binding mode in the human acetylcholinesterase active site of pseudo-irreversible inhibitors related to xanthostigmine (2009), ChemMedChem, 4, 670-679.
[Stojanov 2009] Stojanov, M.D.; Jovicic, D.M.; Djuric, S.P.; Konjevic, M.M.; Todorovic, Z.M.; Prostran, M.S. Butyrylcholinesterase activity and mortality risk in hemodialysis patients: comparison to hsCRP and albumin (2009), Clin. Biochem., 42, 22-26.
[Loizzo 2008] Loizzo, M.R.; Tundis, R.; Menichini, F.; Menichini, F. Natural products and their derivatives as cholinesterase inhibitors in the treatment of neurodegenerative disorders: an update (2008), Curr. Med. Chem., 15, 1209-1228.
[Rodriguez-Fuentes 2008] Rodriguez-Fuentes, G.; Armstrong, J.; Schlenk, D. Characterization of muscle cholinesterases from two demersal flatfish collected near a municipal wastewater outfall in Southern California (2008), Ecotoxicol. Environ. Saf., 69, 466-471.
[Liang 2009] Liang, D.; Blouet, J.P.; Borrega, F.; Bon, S.; Massoulie, J. Respective roles of the catalytic domains and C-terminal tail peptides in the oligomerization and secretory trafficking of human acetylcholinesterase and butyrylcholinesterase (2009), FEBS J., 276, 94-108.
[Ahmad 2008] Ahmad, I.; Fatima, I. Butyrylcholinesterase, lipoxygenase inhibiting and antifungal alkaloids from Isatis tinctoria (2008), J. Enzyme Inhib. Med. Chem., 23, 313-316.
[Ahmed 2008] Ahmed, M.; Batista, J.; Rocha, T.; Mazzanti, C.M.; Hassan, W.; Morsch, V.M.; Loro, V.L.; Thome, G.; Schetinger, M.R. Comparative study of the inhibitory effect of antidepressants on cholinesterase activity in Bungarus sindanus (krait) venom, human serum and rat striatum (2008), J. Enzyme Inhib. Med. Chem., 23, 912-917.
[Al-Aboudi 2008] Al-Aboudi, A.; Odeh, H.; Khalid, A.; Naz, Q.; Choudhary, M.I. Butyrylcholinesterase inhibitory activity of testosterone and some of its metabolites (2008), J. Enzyme Inhib. Med. Chem., 24, 553-558.
[Darvesh 2008] Darvesh, S.; Darvesh, K.V.; McDonald, R.S.; Mataija, D.; Walsh, R.; Mothana, S.; Lockridge, O.; Martin, E. Carbamates with differential mechanism of inhibition toward acetylcholinesterase and butyrylcholinesterase (2008), J. Med. Chem., 51, 4200-4212.
[Rivera-Becerril 2008] Rivera-Becerril, E.; Joseph-Nathan, P.; Perez-Alvarez, V.M.; Morales-Rios, M.S. Synthesis and biological evaluation of (-)- and (+)-debromoflustramine B and its analogues as selective butyrylcholinesterase inhibitors (2008), J. Med. Chem., 51, 5271-5284.
[Carolan 2008] Carolan, C.G.; Dillon, G.P.; Gaynor, J.M.; Reidy, S.; Ryder, S.A.; Khan, D.; Marquez, J.F.; Gilmer, J.F. Isosorbide-2-carbamate esters: potent and selective butyrylcholinesterase inhibitors (2008), J. Med. Chem., 51, 6400-6409.
[Podoly 2008] Podoly, E.; Bruck, T.; Diamant, S.; Melamed-Book, N.; Weiss, A.; Huang, Y.; Livnah, O.; Langermann, S.; Wilgus, H.; Soreq, H. Human recombinant butyrylcholinesterase purified from the milk of transgenic goats interacts with beta-amyloid fibrils and suppresses their formation in vitro (2008), Neurodegener. Dis., 5, 232-236.
[Tasker 2008] Tasker, A.; Ballard, C.G.; Joachim, C.; Warden, D.R.; Okello, E.J.; Perry, R.H.; Khan, N.; Smith, A.D.; Lehmann, D.J.; Perry, E.K. Butyrylcholinesterase K variant associated with higher enzyme activity in the temporal cortex of elderly patients (2008), Neurosci. Lett., 442, 297-299.
[Mikami 2008] Mikami, L.R.; Wieseler, S.; Souza, R.L.; Schopfer, L.M.; Nachon, F.; Lockridge, O.; Chautard-Freire-Maia, E.A. Five new naturally occurring mutations of the BCHE gene and frequencies of 12 butyrylcholinesterase alleles in a Brazilian population (2008), Pharmacogenet. Genomics, 18, 213-218.
[Saxena 2008] Saxena, A.; Luo, C.; Doctor, B.P. Developing procedures for the large-scale purification of human serum butyrylcholinesterase (2008), Protein Expr. Purif., 61, 191-196.
[Kolarich 2008] Kolarich, D.; Weber, A.; Pabst, M.; Stadlmann, J.; Teschner, W.; Ehrlich, H.; Schwarz, H.P.; Altmann, F. Glycoproteomic characterization of butyrylcholinesterase from human plasma (2008), Proteomics, 8, 254-263.
[Orhan 2008a] Orhan, I.; Kartal, M.; Tosun, F.; Sener, B. Screening of various phenolic acids and flavonoid derivatives for their anticholinesterase potential (2008), Z. Naturforsch. C, 62, 829-832.
[Gholivand 2008] Gholivand, K.; Alizadehgan, A.M.; Mojahed, F.; Dehghan, G.; Mohammadirad, A.; Abdollahi, M. Some new carbacylamidophosphates as inhibitors of acetylcholinesterase and butyrylcholinesterase (2008), Z. Naturforsch. C, 63, 241-250.
[Orhan 2008b] Orhan, I.; Tosun, F.; Sener, B. Coumarin, anthroquinone and stilbene derivatives with anticholinesterase activity (2008), Z. Naturforsch. C, 63, 366-370.
[Orhan 2008c] Orhan, I.; Kartal, M.; Kan, Y.; Sener, B. Activity of essential oils and individual components against acetyl- and butyrylcholinesterase (2008), Z. Naturforsch. C, 63, 547-553.
[Debord 2009] Debord, J.; Harel, M.; Verneuil, B.; Bollinger, J.; Dantoine, T. Microcalorimetric study of the inhibition of butyrylcholinesterase by paraoxon (2009), Anal. Biochem., 389, 97-101.
[Jung 2009] Jung, H.A.; Lee, E.J.; Kim, J.S.; Kang, S.S.; Lee, J.H.; Min, B.S.; Choi, J.S. Cholinesterase and BACE1 inhibitory diterpenoids from Aralia cordata (2009), Arch. Pharm. Res., 32, 1399-1408.
[Jung 2010] Jung, H.A.; Jung, Y.J.; Hyun, S.K.; Min, B.S.; Kim, D.W.; Jung, J.H.; Choi, J.S. Selective cholinesterase inhibitory activities of a new monoterpene diglycoside and other constituents from Nelumbo nucifera stamens (2010), Biol. Pharm. Bull., 33, 267-272.
[Musilek 2010] Musilek, K.; Komloova, M.; Zavadova, V.; Holas, O.; Hrabinova, M.; Pohanka, M.; Dohnal, V.; Nachon, F.; Dolezal, M.; Kuca, K.; Jung, Y.S. Preparation and in vitro screening of symmetrical bispyridinium cholinesterase inhibitors bearing different connecting linkage-initial study for Myasthenia gravis implications (2010), Bioorg. Med. Chem. Lett., 20, 1763-1766.
[Dillon 2010] Dillon, G.P.; Gaynor, J.M.; Khan, D.; Carolan, C.G.; Ryder, S.A.; Marquez, J.F.; Reidy, S.; Gilmer, J.F. Isosorbide-based cholinesterase inhibitors; replacement of 5-ester groups leading to increased stability (2010), Bioorg. Med. Chem., 18, 1045-1053.
[Hofmann 2009] Hofmann, J.; Keifer, M.; Furlong, C.; De Roos, A.; Farin, F.; Fenske, R.; van Belle, G.; Checkoway, H. Serum cholinesterase inhibition in relation to paraoxonase-1 (PON1) status among organophosphate-Exposed agricultural pesticide handlers (2009), Environ. Health Perspect., 117, 1402-1408.
[Katalinic 2010] Katalinic, M.; Rusak, G.; Domacinovic Barovic, J.; Sinko, G.; Jelic, D.; Antolovic, R.; Kovarik, Z. Structural aspects of flavonoids as inhibitors of human butyrylcholinesterase (2010), Eur. J. Med. Chem., 45, 186-192.
[Menichini 2009] Menichini, F.; Tundis, R.; Loizzo, M.; Bonesi, M.; Marrelli, M.; Statti, G.; Menichini, F.; Conforti, F. Acetylcholinesterase and butyrylcholinesterase inhibition of ethanolic extract and monoterpenes from Pimpinella anisoides V Brig. (Apiaceae) (2009), Fitoterapia, 80, 297-300.
[Orhan 2009] Orhan, I.; Senol, F.; Kartal, M.; Dvorska, M.; Zemlicka, M.; Smejkal, K.; Mokry, P. Cholinesterase inhibitory effects of the extracts and compounds of Maclura pomifera (Rafin.) Schneider (2009), Food Chem. Toxicol., 47, 1747-1751.
[Suganthy 2010] Suganthy, N.; Karutha Pandian, S.; Pandima Devi, K. Neuroprotective effect of seaweeds inhabiting South Indian coastal area (Hare Island, Gulf of Mannar Marine Biosphere Reserve): Cholinesterase inhibitory effect of Hypnea valentiae and Ulva reticulata (2010), Neurosci. Lett., 468, 216-219.
[Elsinghorst 2009] Elsinghorst, P.W.; Haertig, W.; Goldhammer, S.; Grosche, J.; Guetschow, M. A gorge-spanning, high-affinity cholinesterase inhibitor to explore beta-amyloid plaques (2009), Org. Biomol. Chem., 7, 3940-3946.
[Shenouda 2009] Shenouda, J.; Green, P.; Sultatos, L. An evaluation of the inhibition of human butyrylcholinesterase and acetylcholinesterase by the organophosphate chlorpyrifos oxon (2009), Toxicol. Appl. Pharmacol., 241, 135-142.
[Umar 2010] Umar, R.; Hassan, S.; Ndukwe, O. Butyrylcholinesterase activity in Nigerian type 2 diabetics with and without metabolic syndrome (2010), Afr. J. Biotechnol., 9, 4110-4113.
[Nachon 2011] Nachon, F.; Carletti, E.; Wandhammer, M.; Nicolet, Y.; Schopfer, L.; Masson, P.; Lockridge, O. X-ray crystallographic snapshots of reaction intermediates in the G117H mutant of human butyrylcholinesterase, a nerve agent target engineered into a catalytic bioscavenger (2011), Biochem. J., 434, 73-82.
[Takahashi 2010] Takahashi, J.; Hijikuro, I.; Kihara, T.; Murugesh, M.; Fuse, S.; Tsumura, Y.; Akaike, A.; Niidome, T.; Takahashi, T.; Sugimoto, H. Design, synthesis and evaluation of carbamate-modified (-)-N1-phenethylnorphysostigmine derivatives as selective butyrylcholinesterase inhibitors (2010), Bioorg. Med. Chem. Lett., 20, 1721-1723.
[Schulze 2010] Schulze, M.; Siol, O.; Decker, M.; Lehmann, J. Bivalent 5,8,9,13b-tetrahydro-6H-isoquino[1,2-a]isoquinolines and -isoquinolinium salts: Novel heterocyclic templates for butyrylcholinesterase inhibitors (2010), Bioorg. Med. Chem. Lett., 20, 2946-2949.
[Yu 2010] Yu, L.; Cao, R.; Yi, W.; Yan, Q.; Chen, Z.; Ma, L.; Peng, W.; Song, H. Synthesis of 4-[(diethylamino)methyl]-phenol derivatives as novel cholinesterase inhibitors with selectivity towards butyrylcholinesterase (2010), Bioorg. Med. Chem. Lett., 20, 3254-3258.
[Korabecny 2010] Korabecny, J.; Musilek, K.; Holas, O.; Binder, J.; Zemek, F.; Marek, J.; Pohanka, M.; Opletalova, V.; Dohnal, V.; Kuca, K. Synthesis and in vitro evaluation of N-alkyl-7-methoxytacrine hydrochlorides as potential cholinesterase inhibitors in Alzheimer disease (2010), Bioorg. Med. Chem. Lett., 20, 6093-6095.
[Huang 2010] Huang, L.; Luo, Z.; He, F.; Lu, J.; Li, X. Synthesis and biological evaluation of a new series of berberine derivatives as dual inhibitors of acetylcholinesterase and butyrylcholinesterase (2010), Bioorg. Med. Chem., 18, 4475-4484.
[Chen 2011] Chen, X.; Tikhonova, I.G.; Decker, M. Probing the mid-gorge of cholinesterases with spacer-modified bivalent quinazolinimines leads to highly potent and selective butyrylcholinesterase inhibitors (2011), Bioorg. Med. Chem., 19, 1222-1235.
[Yang 2010] Yang, W.; Xue, L.; Fang, L.; Chen, X.; Zhan, C. Characterization of a high-activity mutant of human butyrylcholinesterase against (-)-cocaine (2010), Chem. Biol. Interact., 187, 148-152.
[Moralev 2010] Moralev, S.N.; Tikhonov, D.B. Investigation of structure-activity relationships in organophosphates-cholinesterase interaction using docking analysis (2010), Chem. Biol. Interact., 187, 153-156.
[Kovarik 2010] Kovarik, Z.; Katalinic, M.; Sinko, G.; Binder, J.; Holas, O.; Jung, Y.; Musilova, L.; Jun, D.; Kuca, K. Pseudo-catalytic scavenging: Searching for a suitable reactivator of phosphorylated butyrylcholinesterase (2010), Chem. Biol. Interact., 187, 167-171.
[Wong 2010] Wong, K.K.; Ngo, J.C.; Liu, S.; Lin, H.Q.; Hu, C.; Shaw, P.C.; Wan, D.C. Interaction study of two diterpenes, cryptotanshinone and dihydrotanshinone, to human acetylcholinesterase and butyrylcholinesterase by molecular docking and kinetic analysis (2010), Chem. Biol. Interact., 187, 335-339.
[Valbonesi 2011] Valbonesi, P.; Brunelli, F.; Mattioli, M.; Rossi, T.; Fabbri, E. Cholinesterase activities and sensitivity to pesticides in different tissues of silver European eel, Anguilla anguilla (2011), Comp. Biochem. Physiol. C, 154, 353-359.
[Wolkmer 2010] Wolkmer, P.; Lopes, S.T.; Franciscato, C.; da Silva, A.S.; Traesel, C.K.; Siqueira, L.C.; Pereira, M.E.; Monteiro, S.G.; Mazzanti, C.M. Trypanosoma evansi: cholinesterase activity in acutely infected Wistar rats (2010), Exp. Parasitol., 125, 251-255.
[Basova 2010] Basova, N.; Rozengart, E. How various substrates activate the process of enzymatic hydrolysis by different cholinesterases (2010), J. Evol. Biochem. Physiol., 46, 580-584.
[Fernandez-Gomez 2010] Fernandez-Gomez, F.; Munoz-Delgado, E.; Montenegro, M.; Campoy, F.; Vidal, C.; Jordan, J. Cholinesterase activity in brain of senescence-accelerated-resistant mouse SAMR1 and its variation in brain of senescence-accelerated-prone mouse SAMP8 (2010), J. Neurosci. Res., 88, 155-166.
[Xue 2011] Xue, L.; Ko, M.; Tong, M.; Yang, W.; Hou, S.; Fang, L.; Liu, J.; Zheng, F.; Woods, J.; Tai, H.; Zhan, C. Design, preparation, and characterization of high-activity mutants of human butyrylcholinesterase specific for detoxification of cocaine (2011), Mol. Pharmacol., 79, 290-297.
[Dingova 2014] Dingova, D.; Leroy, J.; Check, A.; Garaj, V.; Krejci, E.; Hrabovska, A. Optimal detection of cholinesterase activity in biological samples: Modifications to the standard Ellmans assay (2014), Anal. Biochem., 462, 67-75.
[Perez 2013] Perez, J.; Monteiro, M.S.; Quintaneiro, C.; Soares, A.M.; Loureiro, S. Characterization of cholinesterases in Chironomus riparius and the effects of three herbicides on chlorpyrifos toxicity (2013), Aquat. Toxicol., 144-145, 296-302.
[Nachon 2013] Nachon, F.; Carletti, E.; Ronco, C.; Trovaslet, M.; Nicolet, Y.; Jean, L.; Renard, P.Y. Crystal structures of human cholinesterases in complex with huprine W and tacrine: elements of specificity for anti-Alzheimers drugs targeting acetyl- and butyryl-cholinesterase (2013), Biochem. J., 453, 393-399.
[Masson 2012] Masson, P. Time-dependent kinetic complexities in cholinesterase-catalyzed reactions (2012), Biochemistry, 77, 1147-1161.
[Yoon 2013] Yoon, Y.K.; Ali, M.A.; Wei, A.C.; Choon, T.S.; Khaw, K.Y.; Murugaiyah, V.; Osman, H.; Masand, V.H. Synthesis, characterization, and molecular docking analysis of novel benzimidazole derivatives as cholinesterase inhibitors (2013), Bioorg. Chem., 49, 33-39.
[Trovaslet 2013] Trovaslet, M.; Trapp, M.; Weik, M.; Nachon, F.; Masson, P.; Tehei, M.; Peters, J. Relation between dynamics, activity and thermal stability within the cholinesterase family (2013), Chem. Biol. Interact., 203, 14-18.
[Stojan 2013] Stojan, J. The significance of low substrate concentration measurements for mechanistic interpretation in cholinesterases (2013), Chem. Biol. Interact., 203, 44-50.
[Correa-Basurto 2014] Correa-Basurto, J.; Bello, M.; Rosales-Hernandez, M.C.; Hernandez-Rodriguez, M.; Nicolas-Vazquez, I.; Rojo-Dominguez, A.; Trujillo-Ferrara, J.G.; Miranda, R.; Flores-Sandoval, C.A. QSAR, docking, dynamic simulation and quantum mechanics studies to explore the recognition properties of cholinesterase binding sites (2014), Chem. Biol. Interact., 209, 1-13.
[Wamser 2013] Wamser, M.N.; Leite, E.F.; Ferreira, V.V.; Delwing-de Lima, D.; da Cruz, J.G.; Wyse, A.T.; Delwing-Dal Magro, D. Effect of hypoxanthine, antioxidants and allopurinol on cholinesterase activities in rats (2013), J. Neural Transm., 120, 1359-1367.
[Vinsova 2014] Vinsova, J.; Kratky, M.; Komloova, M.; Dadapeer, E.; Stepankova, S.; Vorcakova, K.; Stolarikova, J. Diethyl 2-(phenylcarbamoyl)phenyl phosphorothioates: synthesis, antimycobacterial activity and cholinesterase inhibition (2014), Molecules, 19, 7152-7168.
[Torres 2012] Torres, J.M.; Lira, A.F.; Silva, D.R.; Guzzo, L.M.; SantAnna, C.M.; Kuemmerle, A.E.; Rumjanek, V.M. Structural insights into cholinesterases inhibition by harmane beta-carbolinium derivatives: A kinetics-molecular modeling approach (2012), Phytochemistry, 81, 24-30.
[Saxena 2018] Saxena, A.; Belinskaya, T.; Schopfer, L.M.; Lockridge, O. Characterization of butyrylcholinesterase from porcine milk (2018), Arch. Biochem. Biophys., 652, 38-49 .
[Bhakta 2016] Bhakta, H.K.; Park, C.H.; Yokozawa, T.; Min, B.S.; Jung, H.A.; Choi, J.S. Kinetics and molecular docking studies of loganin, morroniside and 7-O-galloyl-D-sedoheptulose derived from Corni fructus as cholinesterase and beta-secretase 1 inhibitors (2016), Arch. Pharm. Res., 39, 794-805 .
[Ali 2018] Ali, M.Y.; Seong, S.H.; Jung, H.A.; Jannat, S.; Choi, J.S. Kinetics and molecular docking of dihydroxanthyletin-type coumarins from Angelica decursiva that inhibit cholinesterase and BACE1 (2018), Arch. Pharm. Res., 41, 753-764 .
[Hagstrom 2017] Hagstrom, D.; Hirokawa, H.; Zhang, L.; Radic, Z.; Taylor, P.; Collins, E.S. Planarian cholinesterase in vitro characterization of an evolutionarily ancient enzyme to study organophosphorus pesticide toxicity and reactivation (2017), Arch. Toxicol., 91, 2837-2847 .
[Alkanaimsh 2019] Alkanaimsh, S.; Corbin, J.; Kailemia, M.; Karuppanan, K.; Rodriguez, R.; Lebrilla, C.; McDonald, K.; Nandi, S. Purification and site-specific N-glycosylation analysis of human recombinant butyrylcholinesterase from Nicotiana benthamiana (2019), Biochem. Eng. J., 142, 58-67 .
[Pope 2015] Pope, C.; Uchea, C.; Flynn, N.; Poindexter, K.; Geng, L.; Brimijoin, W.S.; Hartson, S.; Ranjan, A.; Ramsey, J.D.; Liu, J. In vitro characterization of cationic copolymer-complexed recombinant human butyrylcholinesterase (2015), Biochem. Pharmacol., 98, 531-539 .
[Fogle 2016] Fogle, E.J.; Marlier, J.F.; Stillman, A.; Gao, X.; Rao, Y.; Robins, L.I. An investigation into the butyrylcholinesterase-catalyzed hydrolysis of formylthiocholine using heavy atom kinetic isotope effects (2016), Bioorg. Chem., 65, 57-60 .
[Sultana 2017] Sultana, N.; Sarfraz, M.; Tanoli, S.T.; Akram, M.S.; Sadiq, A.; Rashid, U.; Tariq, M.I. Synthesis, crystal structure determination, biological screening and docking studies of N1-substituted derivatives of 2,3-dihydroquinazolin-4(1H)-one as inhibitors of cholinesterases (2017), Bioorg. Chem., 72, 256-267 .
[Liu 2017] Liu, Z.; Fang, L.; Zhang, H.; Gou, S.; Chen, L. Design, synthesis and biological evaluation of multifunctional tacrine-curcumin hybrids as new cholinesterase inhibitors with metal ions-chelating and neuroprotective property (2017), Bioorg. Med. Chem., 25, 2387-2398 .
[Nakayama 2017] Nakayama, K.; Schwans, J.P.; Sorin, E.J.; Tran, T.; Gonzalez, J.; Arteaga, E.; McCoy, S.; Alvarado, W. Synthesis, biochemical evaluation, and molecular modeling studies of aryl and arylalkyl di-n-butyl phosphates, effective butyrylcholinesterase inhibitors (2017), Bioorg. Med. Chem., 25, 3171-3181 .
[Corbin 2018] Corbin, J.M.; Kailemia, M.J.; Cadieux, C.L.; Alkanaimsh, S.; Karuppanan, K.; Rodriguez, R.L.; Lebrilla, C.B.; Cerasoli, D.M.; McDonald, K.A.; Nandi, S. Purification, characterization, and N-glycosylation of recombinant butyrylcholinesterase from transgenic rice cell suspension cultures (2018), Biotechnol. Bioeng., 115, 1301-1310 .
[Rodriguez-Fuentes 2016] Rodriguez-Fuentes, G.; Marin-Lopez, V.; Hernandez-Marquez, E. Cholinesterases in Gambusia yucatana biochemical characterization and its relationship with sex and total length (2016), Bull. Environ. Contam. Toxicol., 97, 776-780 .
[Dafferner 2017] Dafferner, A.J.; Lushchekina, S.; Masson, P.; Xiao, G.; Schopfer, L.M.; Lockridge, O. Characterization of butyrylcholinesterase in bovine serum (2017), Chem. Biol. Interact., 266, 17-27 .
[Kim 2018] Kim, K.; Yao, J.; Jin, Z.; Zheng, F.; Zhan, C.G. Kinetic characterization of cholinesterases and a therapeutically valuable cocaine hydrolase for their catalytic activities against heroin and its metabolite 6-monoacetylmorphine (2018), Chem. Biol. Interact., 293, 107-114 .
[Yang 2017] Yang, S.H.; Sun, Q.; Xiong, H.; Liu, S.Y.; Moosavi, B.; Yang, W.C.; Yang, G.F. Discovery of a butyrylcholinesterase-specific probe via a structure-based design strategy (2017), Chem. Commun. (Camb.), 53, 3952-3955 .
[Mennillo 2017] Mennillo, E.; Casu, V.; Tardelli, F.; De Marchi, L.; Freitas, R.; Pretti, C. Suitability of cholinesterase of polychaete Diopatra neapolitana as biomarker of exposure to pesticides In vitro characterization (2017), Comp. Biochem. Physiol. C, 191, 152-159 .
[Begum 2018] Begum, S.; Nizami, S.S.; Mahmood, U.; Masood, S.; Iftikhar, S.; Saied, S. In-vitro evaluation and in-silico studies applied on newly synthesized amide derivatives of N-phthaloylglycine as butyrylcholinesterase (BChE) inhibitors (2018), Comput. Biol. Chem., 74, 212-217 .
[Altaf 2018] Altaf, A.A.; Hamayun, M.; Lal, B.; Tahir, M.N.; Holder, A.A.; Badshah, A.; Crans, D.C. Ferrocene-based anilides synthesis, structural characterization and inhibition of butyrylcholinesterase (2018), Dalton Trans., 47, 11769-11781 .
[Albendin 2017] Albendin, G.; Arellano, J.M.; Manuel-Vez, M.P.; Sarasquete, C.; Arufe, M.I. Characterization and in vitro sensitivity of cholinesterases of gilthead seabream (Sparus aurata) to organophosphate pesticides (2017), Fish Physiol. Biochem., 43, 455-464 .
[Larik 2018] Larik, F.A.; Shah, M.S.; Saeed, A.; Shah, H.S.; Channar, P.A.; Bolte, M.; Iqbal, J. New cholinesterase inhibitors for Alzheimers disease structure activity relationship, kinetics and molecular docking studies of 1-butanoyl-3-arylthiourea derivatives (2018), Int. J. Biol. Macromol., 116, 144-150 .
[Macdonald 2017] Macdonald, I.R.; Maxwell, S.P.; Reid, G.A.; Cash, M.K.; DeBay, D.R.; Darvesh, S. Quantification of butyrylcholinesterase activity as a sensitive and specific biomarker of Alzheimers disease (2017), J. Alzheimers Dis., 58, 491-505 .
[Lockridge 2018] Lockridge, O.; David, E.; Schopfer, L.M.; Masson, P.; Brazzolotto, X.; Nachon, F. Purification of recombinant human butyrylcholinesterase on Hupresin? (2018), J. Chromatogr. B, 1102-1103, 109-115 .
[Lee 2018] Lee, J.Y. Comparison of efficiency of purification (from human plasma) of a nerve agent adduct of butyrylcholinesterase between the affinity gel method and immunomagnetic separation (2018), J. Chromatogr. Sci., 56, 248-253 .
[Ferre 2018] Ferre, D.M.; Lentini, V.R.; Romano, R.R.; Luduena, H.R.; Jotallan, P.J.; Gorla, N.B.M. Reference values for acetyl and butyrylcholinesterases in cattle under actual management conditions, hepatic and renal function by application of chlorpyrifos (2018), J. Environ. Sci. Health B, 53, 191-198 .
[Terali 2018] Terali, K.; Dalmizrak, O.; Hoti, Q.; Ozer, N. Evaluation of the inhibitory effect of abamectin on mammalian butyrylcholinesterase enzyme kinetic and molecular docking studies (2018), J. Environ. Sci. Health B, 8, 1-6 .
[Rozengart 2017] Rozengart, E.; Yagodina, O.; Basova, N.; Saakov, V. Substrate-inhibitor specificity of cholinesterase and monoamine oxydase from optic ganglia of the pacific squid Todarodes pacificus and commander squid Berryteuthis magister (2017), J. Evol. Biochem. Physiol., 53, 111-122 .
[Zorbaz 2018] Zorbaz, T.; Malinak, D.; Marakovic, N.; Macek Hrvat, N.; Zandona, A.; Novotny, M.; Skarka, A.; Andrys, R.; Benkova, M.; Soukup, O.; Katalinic, M.; Kuca, K.; Kovarik, Z.; Musilek, K. Pyridinium oximes with ortho-positioned chlorine moiety exhibit improved physicochemical properties and efficient reactivation of human acetylcholinesterase inhibited by several nerve agents (2018), J. Med. Chem., 61, 10753-10766 .
[Kosak 2018] Kosak, U.; Brus, B.; Knez, D.; Zakelj, S.; Trontelj, J.; Pislar, A.; Sink, R.; Jukic, M.; Zivin, M.; Podkowa, A.; Nachon, F.; Brazzolotto, X.; Stojan, J.; Kos, J.; Coquelle, N.; Salat, K.; Colletier, J.P.; Gobec, S. The magic of crystal structure-based inhibitor optimization development of a butyrylcholinesterase inhibitor with picomolar affinity and in vivo activity (2018), J. Med. Chem., 61, 119-139 .
[Xiao 2017] Xiao, Q.; Zhou, H.; Wei, H.; Du, H.; Tan, W.; Zhan, Y.; Pistolozzi, M. A new method to characterize the kinetics of cholinesterases inhibited by carbamates (2017), J. Pharm. Biomed. Anal., 144, 175-182 .
[Ali 2017] Ali, M.Y.; Seong, S.H.; Reddy, M.R.; Seo, S.Y.; Choi, J.S.; Jung, H.A. Kinetics and molecular docking studies of 6-formyl umbelliferone isolated from Angelica decursiva as an inhibitor of cholinesterase and BACE1 (2017), Molecules, 22, 1604-1616 .
[Elsebai 2018] Elsebai, M.; Ghabbour, H.; Marzouk, A.; Salmas, R.; Orhan, I.; Senol, F. Amberboin and lipidiol X-ray crystalographic data, absolute configuration and inhibition of cholinesterase (2018), Phytochem. Lett., 27, 44-48 .
[Petrov 2018] Petrov, K.A.; Kharlamova, A.D.; Lenina, O.A.; Nurtdinov, A.R.; Sitdykova, M.E.; Ilyin, V.I.; Zueva, I.V.; Nikolsky, E.E. Specific inhibition of acetylcholinesterase as an approach to decrease muscarinic side effects during myasthenia gravis treatment (2018), Sci. Rep., 8, 304 .